salicylate:CoA ligase (AMP-forming)
KEGG reaction R12640

Equation
ATP + Salicylate <=> (Salicyl)adenylate + Diphosphate

Compounds
- ATP (C00002, C10H16N5O13P3)
- Diphosphate (C00013, H4P2O7)
- Salicylate (C00805, C7H6O3)
- (Salicyl)adenylate (C22233, C17H18N5O9P)

Enzymes
- salicylate---[aryl-carrier protein] ligase (EC 6.2.1.61)
- salicylate---CoA ligase (EC 6.2.1.65)

Comment
- the first step of two-step reaction (see R12642, R12640+R12641)
- the first step of two-step reaction (see R12805, R12640+R12804)

Cross-references
- RHEA: 46707
